Drug: Freeze-dried smallpox vaccine prepared in cell culture (JP19)
KEGG drug D06511

Efficacy:
  Active immunization (smallpox)

Classification:
  Anatomical Therapeutic Chemical (ATC) classification > J ANTIINFECTIVES FOR SYSTEMIC USE > J07 VACCINES > J07B VIRAL VACCINES > J07BX Other viral vaccines > J07BX01 Smallpox and mpox vaccines
  Therapeutic category of drugs in Japan > 6  Agents against pathologic organisms and parasites > 63  Biological preparations > 631  Vaccines > 6313  Viral vaccines
  Drugs listed in the Japanese Pharmacopoeia > Chemicals

Comment:
  Therapeutic category: 6313
  ATC code: J07BX01
  Product: D06511<JP>

Cross-references:
  PubChem: 47208167
